Organism: Homo sapiens

Ligands in cell-cell communication lists:
- IL1A (Interleukin-1 alpha): listed by CellChatDB (via LIANA), CellChatDB v2, CellPhoneDB v5, Cellinker (via LIANA), ICELLNET (via LIANA), ICELLNET v2, LIANA consensus, OmniPath ligrecextra; IL1 signalling; secreted signaling; KEGG: hsa04060; Signaling by Interleukin; ligand-receptor; Cytokine: IL1 family; stimulation; PMID 20959797, 24332029, 2946959, 9820540
- IL1B (Interleukin-1 beta): listed by CellChatDB (via LIANA), CellChatDB v2, CellPhoneDB v5, Cellinker (via LIANA), ICELLNET (via LIANA), ICELLNET v2, LIANA consensus, OmniPath ligrecextra; IL1 signalling; secreted signaling; KEGG: hsa04060; Signaling by Interleukin; ligand-receptor; Cytokine: IL1 family; stimulation; PMID 20959797, 24332029, 9820540, 62193, 9062193
- IL1RN (Interleukin-1 receptor antagonist protein): listed by CellPhoneDB v5; Signaling by Interleukin; ligand-receptor; inhibitory

Receptor: IL1R1+IL1RAP